Olopatadine hydrochloride (JP18/USP)
KEGG drug D01192
Also called: Allelock (TN); Patanol (TN); Opatanol (TN)

Properties
- Formula: C21H23NO3. HCl
- Exact mass: 373.1445
- Mol weight: 373.87

Efficacy
- Antiallergic, H1 receptor antagonist

Diseases
- Seasonal allergic rhinitis

Targets
- HRH1

Pathways of the targets
- Calcium signaling pathway (hsa04020)
- Neuroactive ligand-receptor interaction (hsa04080)

Class
- Anti-allergic agent
- DG01557  Histamine receptor antagonist
- DG01482  Histamine receptor H1 antagonist
- Dermatological agent
- DG03243  Atopic dermatitis agent

Products
- OLOPATADINE (A-S Medication Solutions), OLOPATADINE HYDROCHLORIDE (A-S Medication Solutions), OLOPATADINE (A-S Medication Solutions), OLOPATADINE (Akorn), OLOPATADINE (Akorn), OLOPATADINE HYDROCHLORIDE (Alembic Pharmaceuticals), OLOPATADINE HYDROCHLORIDE (Amneal Pharmaceuticals LLC), OLOPATADINE HYDROCHLORIDE (Apotex Corp.), OLOPATADINE HYDROCHLORIDE (Apotex Corp.), OLOPATADINE HYDROCHLORIDE (Apotex Corp.), OLOPATADINE HYDROCHLORIDE (Asclemed USA), OLOPATADINE HYDROCHLORIDE (Aurobindo Pharma Limited), OLOPATADINE HYDROCHLORIDE (Aurobindo Pharma Limited), OLOPATADINE HYDROCHLORIDE (Cipla USA), OLOPATADINE HYDROCHLORIDE (Direct Rx), OLOPATADINE HYDROCHLORIDE (ECI Pharmaceuticals), OLOPATADINE (Golden State Medical Supply), OLOPATADINE HYDROCHLORIDE (H.J. Harkins Company), OLOPATADINE HYDROCHLORIDE (Mylan Pharmaceuticals), OLOPATADINE HYDROCHLORIDE (NuCare Pharmaceuticals), OLOPATADINE HYDROCHLORIDE (Perrigo New York), OLOPATADINE HYDROCHLORIDE (Preferred Pharmaceuticals), OLOPATADINE HYDROCHLORIDE (Preferred Pharmaceuticals), OLOPATADINE HYDROCHLORIDE (Proficient Rx LP), OLOPATADINE HYDROCHLORIDE (RPK Pharmaceuticals), OLOPATADINE HYDROCHLORIDE (Sandoz), OLOPATADINE HYDROCHLORIDE (Sandoz), OLOPATADINE HYDROCHLORIDE (Sandoz), OLOPATADINE HYDROCHLORIDE (Somerset Therapeutics), OLOPATADINE HYDROCHLORIDE (Teva Pharmaceuticals USA), OLOPATADINE HYDROCHLORIDE (Westminster Pharmaceuticals), OLOPATADINE HYDROCHLORIDE (Wockhardt USA LLC.), OLOPATADINE HYDROCHLORIDE (Hi-Tech Pharmacal), OLOPATADINE HYDROCHLORIDE (Cipla USA), OLOPATADINE HYDROCHLORIDE (Rising Pharmaceuticals)

Classification
- Anatomical Therapeutic Chemical (ATC) classification > R RESPIRATORY SYSTEM > R01 NASAL PREPARATIONS > R01A DECONGESTANTS AND OTHER NASAL PREPARATIONS FOR TOPICAL USE > R01AC Antiallergic agents, excl. corticosteroids > R01AC08 Olopatadine
- Anatomical Therapeutic Chemical (ATC) classification > S SENSORY ORGANS > S01 OPHTHALMOLOGICALS > S01G DECONGESTANTS AND ANTIALLERGICS > S01GX Other antiallergics > S01GX09 Olopatadine
- USP drug classification > Ophthalmic Agents > Ophthalmic Anti-allergy Agents > Antihistamine > Olopatadine
- USP drug classification > Respiratory Tract/Pulmonary Agents > Antihistamines > Histamine (H1) Receptor Antagonists, Mildly/Non-sedating > Olopatadine
- Therapeutic category of drugs in Japan > 1  Agents affecting nervous system and sensory organs > 13  Agents affecting sensory organs > 131  Ophthalmic agents > 1319  Others
- Therapeutic category of drugs in Japan > 4  Agents affecting cellular function > 44  Allergic agents > 449  Miscellaneous > 4490  Miscellaneous
- Drug groups > Anti-allergic agent > DG01557  Histamine receptor antagonist > DG01482  Histamine receptor H1 antagonist > DG01039  Olopatadine
- Drug groups > Dermatological agent > DG03243  Atopic dermatitis agent
- Drug classes > Anti-allergic agent > DG01482  Histamine receptor H1 antagonist
- Drug classes > Dermatological agent > DG03243  Atopic dermatitis agent
- Target-based classification of drugs > G Protein-coupled receptors > Rhodopsin family > Histamine > HRH1
- Drugs listed in the Japanese Pharmacopoeia > Chemicals
- New drug approvals in Europe [br08329.html] > European public assessment reports (EPAR) authorised medicine
- New drug approvals in Japan [br08318.html] > Drugs with new active ingredients
- New drug approvals in the USA, Europe and Japan [br08328.html] > Approval dates by FDA, EMA and PMDA
- Rx-to-OTC switch list in the USA [br08315.html]

Comment
- Loratadine derivative
- Therapeutic category: 1319 4490
- ATC code: R01AC08 S01GX09
- Chemical structure group: DG01039
- Product (DG01039): D01192<JP/US>
- Product (mixture): D12501<US>

Cross-references
- CAS: 140462-76-6
- PubChem: 7848255
- LigandBox: D01192
- NIKKAJI: J508.357E
